Regulon: GL3 regulon
Species: Arabidopsis thaliana
Database: ATRM (Arabidopsis Transcriptional Regulatory Map)
Regulator gene: AT5G41315, basic helix-loop-helix (bHLH) DNA-binding superfamily protein

Activated targets (7):
- ETC1 (AT1G01380), Homeodomain-like superfamily protein: PMID 18711121, 19395683, 17885086, 18644155, 15542499
- GL2 (AT1G79840), HD-ZIP IV family of homeobox-leucine zipper protein with lipid-binding START domain-containing protein: PMID 18711121, 12974811, 17885086, 17644729, 15584952, 17461792, 18948276
- TTG2 (AT2G37260), WRKY family transcription factor family protein: PMID 17766401
- CPC (AT2G46410), Homeodomain-like superfamily protein: PMID 18711121, 17885086, 18644155, 14627722, 19772572, 17027738, 15542499
- ETC3 (AT4G01060), C-terminal domain phosphatase-like 3: PMID 18644155
- TT8 (AT4G09820), basic helix-loop-helix (bHLH) DNA-binding superfamily protein: PMID 18532978, 16709193, 12917293, 18036197
- TRY (AT5G53200), Homeodomain-like superfamily protein: PMID 18766177, 17885086, 18644155, 17027738, 15542499

Repressed targets (4):
- LDOX (AT4G22880), leucoanthocyanidin dioxygenase: PMID 19621239
- FLS1 (AT5G08640), flavonol synthase 1: PMID 19621239
- TT4 (AT5G13930), Chalcone and stilbene synthase family protein: PMID 19621239
- GL3 (AT5G41315), basic helix-loop-helix (bHLH) DNA-binding superfamily protein: PMID 17885086
